RHEA:46872: lipid IVA palmitoyltransferase

Enzyme classification: EC 2.3.1.251, lipid IVA palmitoyltransferase
Equation: lipid IIA + a 1-hexadecanoyl-2-acyl-sn-glycero-3-phosphocholine = lipid IIB + a 2-acyl-sn-glycero-3-phosphocholine
Left side:
- lipid IIA [lipid IIA(2−)]: CHEBI:86226; formula C73H137N3O26P2, charge -2; SMILES CCCCCCCCCCC[C@@H](O)CC(=O)N[C@H]1[C@H](OC[C@H]2O[C@H](OP(=O)([O-])O[C@H]3OC[C@H]([NH3+])[C@H](O)[C@H]3O)[C@H](NC(=O)C[C@H](O)CCCCCCCCCCC)[C@@H](OC(=O)C[C@H](O)CCCCCCCCCCC)[C@@H]2O)O[C@H](CO)[C@@H](OP(=O)([O-])[O-])[C@@H]1OC(=O)C[C@H](O)CCCCCCCCCCC
- a 1-hexadecanoyl-2-acyl-sn-glycero-3-phosphocholine [1-palmitoyl-2-acyl-sn-glycero-3-phosphocholine]: CHEBI:77369; formula C25H49NO8PR, charge 0; SMILES *C(=O)O[C@H](COC(=O)CCCCCCCCCCCCCCC)COP(=O)([O-])OCC[N+](C)(C)C
Right side:
- lipid IIB [lipid IIB(2−)]: CHEBI:87058; formula C89H167N3O27P2, charge -2; SMILES CCCCCCCCCCCCCCCC(=O)O[C@H](CCCCCCCCCCC)CC(=O)N[C@H]1[C@@H](OP(=O)([O-])O[C@H]2OC[C@H]([NH3+])[C@H](O)[C@H]2O)O[C@H](CO[C@@H]2O[C@H](CO)[C@@H](OP(=O)([O-])[O-])[C@H](OC(=O)C[C@H](O)CCCCCCCCCCC)[C@H]2NC(=O)C[C@H](O)CCCCCCCCCCC)[C@@H](O)[C@@H]1OC(=O)C[C@H](O)CCCCCCCCCCC
- a 2-acyl-sn-glycero-3-phosphocholine [2-acyl-sn-glycero-3-phosphocholine]: CHEBI:57875; formula C9H19NO7PR, charge 0; SMILES [1*]C(=O)O[C@H](CO)COP(=O)([O-])OCC[N+](C)(C)C
Reaction SMILES (left to right): CCCCCCCCCCC[C@@H](O)CC(=O)N[C@H]1[C@H](OC[C@H]2O[C@H](OP(=O)([O-])O[C@H]3OC[C@H]([NH3+])[C@H](O)[C@H]3O)[C@H](NC(=O)C[C@H](O)CCCCCCCCCCC)[C@@H](OC(=O)C[C@H](O)CCCCCCCCCCC)[C@@H]2O)O[C@H](CO)[C@@H](OP(=O)([O-])[O-])[C@@H]1OC(=O)C[C@H](O)CCCCCCCCCCC.*C(=O)O[C@H](COC(=O)CCCCCCCCCCCCCCC)COP(=O)([O-])OCC[N+](C)(C)C>>CCCCCCCCCCCCCCCC(=O)O[C@H](CCCCCCCCCCC)CC(=O)N[C@H]1[C@@H](OP(=O)([O-])O[C@H]2OC[C@H]([NH3+])[C@H](O)[C@H]2O)O[C@H](CO[C@@H]2O[C@H](CO)[C@@H](OP(=O)([O-])[O-])[C@H](OC(=O)C[C@H](O)CCCCCCCCCCC)[C@H]2NC(=O)C[C@H](O)CCCCCCCCCCC)[C@@H](O)[C@@H]1OC(=O)C[C@H](O)CCCCCCCCCCC.[1*]C(=O)O[C@H](CO)COP(=O)([O-])OCC[N+](C)(C)C
Status: approved, chemically balanced.
Cross-references: MetaCyc RXN-16274; KEGG R12206
Specific form of: a lipid IIA + a 1,2-diacyl-sn-glycero-3-phosphocholine = a lipid IIB + a 2-acyl-sn-glycero-3-phosphocholine (RHEA:74283)

Enzymes curated in Swiss-Prot (7 proteins, 7 organisms):
- Escherichia coli (strain ATCC 55124 / KO11FL): pagP, Lipid A palmitoyltransferase PagP (E8Y6Y6; by sequence model)
- Escherichia coli (strain ATCC 9637 / CCM 2024 / DSM 1116 / LMG 11080 / NBRC 13500 / NCIMB 8666 / NRRL B-766 / W): pagP, Lipid A palmitoyltransferase PagP (E0J1Q4; by sequence model)
- Escherichia coli (strain K12): pagP, Lipid A palmitoyltransferase PagP (P37001; by sequence model)
- Escherichia coli (strain UTI89 / UPEC): pagP, Lipid A palmitoyltransferase PagP (Q1RET8; by sequence model)
- Escherichia coli O157:H7: pagP, Lipid A palmitoyltransferase PagP (Q8XBR9; by sequence model)
- Escherichia coli O6:H1 (strain CFT073 / ATCC 700928 / UPEC): pagP, Lipid A palmitoyltransferase PagP (Q8FJZ7; by sequence model)
- Escherichia coli O6:K15:H31 (strain 536 / UPEC): pagP, Lipid A palmitoyltransferase PagP (Q0TK50; by sequence model)

Literature: PMID:11013210, PMID:20826347
